A mathematical model

426. rx00495: (nothing) => XTH[AT5G57560,PGSC0003DMG402010918]
   modifier: BZR2[AT1G19350] [nucleus] (s_BZR2_nuc_pa)
   KEGG k14503
   note:-
427. rx00496: (nothing) => CYCD3-3[AT3G50070]
   modifier: BZR2[AT1G19350] [nucleus] (s_BZR2_nuc_pa)
   KEGG k14503
   note:-
428. rx00497: MPK3,6[AT2G43790,AT3G45640] [cytoplasm] (s_MPK36_cyt_p) => MPK3,6[AT2G43790,AT3G45640] [cytoplasm] (s_MPK36_cyt_pa)
   modifier: MKK4,5[AT1G51660,AT3G21220] [cytoplasm] (s_MKK45_cyt_pa)
   KEGG k14512
   note:The results showed that constitutively active MKK4 and MKK5 (MKK4a and MKK5a, respectively) were equally effective at activating MPK3 and MPK6
429. rx00500 (non-covalent binding): NPR1[AT1G64280] [nucleus] (s_NPR1_nuc_pa) + WRKY6,18[AT4G31800] [cytoplasm] => NPR1|WRKY18
   modifier: SA [cytoplasm]
   note:The Interaction between NPR1 and WRKY18 Is Enhanced by SA note:fix-form:complex-substrate-active
430. rx00501 (non-covalent binding): NPR1[AT1G64280] [nucleus] (s_NPR1_nuc_pa) + CDK[AT5G63610] => CDK|NPR1
   modifier: SA [cytoplasm]
   note:SA Promotes the Interaction between NPR1 and CDK8 note:fix-form:complex-substrate-active
431. rx00502 (non-covalent binding): WRKY6,18[AT4G31800] [cytoplasm] + CDK[AT5G63610] => CDK|WRKY6,18
   note:Taken together, these data indicate that CDK8 interacts with WRKY6 and WRKY18. note:fix-form:complex-substrate-activefix-form:complex-substrate-active
432. rx00531 (transport): CA [cytoplasm] => CA [peroxisome]
   modifier: CTS[AT4G39850] [peroxisome]
   note:Our results indicate that CA [trans-cinnamic acid] is also imported into peroxisomes via CTS
433. rx00504 (non-covalent binding): CDK[AT5G63610] + TGA2,5,6[AT3G12250,AT5G06950,AT5G06960] [nucleus] => CDK|TGA2,5,6
   note:We found that HA-CDK8 coimmunoprecipitated with TGA5-GFP and TGA7-GFP but not with the GFP control (Fig. 7B), confirming that TGA5 and TGA7 interact with CDK8 in planta. note:fix-form:complex-substrate-active
434. rx00505: PIF3,4[AT1G09530,SOTUB07G016670.1.1] [nucleus] (s_PIF34_nuc_pa) => PIF3,4[AT1G09530,SOTUB07G016670.1.1] [nucleus] (s_PIF34_nuc_p)
   modifier: DELLA[AT1G14920,AT1G66350,AT2G01570,AT3G03450,AT5G17490] [nucleus]
   note:Both sequestration and degradation of PIF3 by DELLAs reduced the binding activity of PIF3 to its target genes.
435. rx00537 (transport): BA [peroxisome] => BA [cytoplasm]
   note:Whether benzoyl-CoA is ultimately exported from the peroxisome or is acted upon by a thioesterase to produce BA for export is unknown, although it is generally argued that CoA esters are not exported, since this could deplete the peroxisomal pools of CoA
436. rx00538 (biochemical reaction): BD => BA [cytoplasm]
   modifier: AAO[AT1G04580,AT2G27150,AT5G20960] [cytoplasm]
   note:Here, we report that Arabidopsis siliques contain an enzymatic activity capable of converting BD to BA. We further show that at least some of this activity resides in a 145-kD protein, designated ARABIDOPSIS ALDEHYDE OXIDASE4 (AAO4) [...].
437. rx00507: (nothing) => MKK4,5[AT1G51660,AT3G21220] [cytoplasm] (s_MKK45_cyt_pa)
   modifier: MYC2[AT1G32640] [nucleus] (s_MYC2_nuc_pa)
   note:we have shown that MYC2 binds to the promoter of several important defense regulators, including PEPR1, MKK4, RIN4, and the second intron of ICS1. MYC2 positively regulates the expression of RIN4, MKK4, and ICS1; however, it negatively regulates the expression of PEPR1.
438. rx00508: (nothing) => RIN4[AT3G25070]
   modifier: MYC2[AT1G32640] [nucleus] (s_MYC2_nuc_pa)
   note:we have shown that MYC2 binds to the promoter of several important defense regulators, including PEPR1, MKK4, RIN4, and the second intron of ICS1. MYC2 positively regulates the expression of RIN4, MKK4, and ICS1; however, it negatively regulates the expression of PEPR1.
439. rx00509: (nothing) => ICS[AT1G18870,AT1G74710]
   modifier: MYC2[AT1G32640] [nucleus] (s_MYC2_nuc_pa)
   note:we have shown that MYC2 binds to the promoter of several important defense regulators, including PEPR1, MKK4, RIN4, and the second intron of ICS1. MYC2 positively regulates the expression of RIN4, MKK4, and ICS1; however, it negatively regulates the expression of PEPR1.
440. rx00510: (nothing) => PEPR[AT1G17750,AT1G73080]
   modifier: MYC2[AT1G32640] [nucleus] (s_MYC2_nuc_pa)
   note:we have shown that MYC2 binds to the promoter of several important defense regulators, including PEPR1, MKK4, RIN4, and the second intron of ICS1. MYC2 positively regulates the expression of RIN4, MKK4, and ICS1; however, it negatively regulates the expression of PEPR1.
441. rx00511: NPR1[AT1G64280] [nucleus] (s_NPR1_nuc_p) => NPR1[AT1G64280] [nucleus] (s_NPR1_nuc_pa)
   modifier: TCP8,14,15[AT1G58100,AT1G69690,AT3G47620]
   note:Together, results from Y2H and Co-IP assays indicate that TCP8, TCP14, and TCP15 physically interact with NPR1.
442. rx00512 (non-covalent binding): PEPR[AT1G17750,AT1G73080] + PEP[AT2G22000,AT5G09976,AT5G09978,AT5G09980,AT5G09990,AT5G64890,AT5G64900,AT5G64905] => PEPR1|PEP1
   note:Here we examined the perception of the damage-associated molecular pattern peptide 1 (AtPep1), an endogenous peptide of Arabidopsis identified earlier and shown to be perceived by the leucine-rich repeat protein kinase PEPR1. The double mutant also fails to respond to AtPep2 and AtPep3, two distant homologues of AtPep1 on the basis of homology screening, implying that the PEPR1 and PEPR2 are responsible for their perception too.
443. rx00513 (non-covalent binding): BIK1[AT2G39660] [cytoplasm] (s_BIK1_cyt_pa) + PEPR1|PEP1 => BIK1|PEPR1|PEP1
   note:Following ligand perception, PRR triggers downstream signaling events involving dynamic protein association/ dissociation in the receptor complexes. The LRR-RLK BRI1-ASSOCIATED RECEPTOR KINASE1 (BAK1) (and related SOMATIC EMBRYOGENESIS RECEP- TOR KINASEs (SERKs)), initially described as a co-receptor for the LRR-RLK brassinosteroid receptor BRI1 [6–8], is recruited to LRR-RLK PRRs such as FLAGEL- LIN SENSING2 (FLS2), ELONGATION FACTOR (EF)-TU RECEPTOR (EFR), and PEP RECEPTOR1 (PEPR1)/PEPR2, which recognize the bacterial MAMPs flagellin (flg22 epitope) and EF-Tu (elf18 epitope) and endogenous PROPEP peptide-derived DAMPs (Pep epi- topes), respectively [9–12].
444. rx00545: PYL[AT1G01360,AT2G40330] [cytoplasm] (s_PYL_cyt_pa) => PYL[AT1G01360,AT2G40330] [cytoplasm] (s_PYL_cyt_p)
   modifier: TORC1
   note:TOR phosphorylation of PYLs prevents activation of stress responses when stress is absent.
445. rx00540 (biochemical reaction): Prep [cytoplasm] => L-arogenate [cytoplasm]
   modifier: PA[AT2G22250]
   note:The initial step of the arogenate pathway is catalyzed by PPA-AT, which converts prephenate to arogenate
446. rx00541 (biochemical reaction): L-arogenate [chloroplast] => Phe [chloroplast]
   modifier: ADT[AT1G08250,AT1G11790,AT2G27820,AT3G07630,AT3G44720,AT5G22630]
   note:Prephenate is first transaminated to L-arogenate, then dehydrated and decarboxy-lated to phenylalanine [...] catalyzed by arogenate dehydratase (ADT)
447. rx00543 (biochemical reaction): CA [cytoplasm] => p-Coumaric acid
   modifier: CYP73A5[AT2G30490]
   KEGG R02253
   note:[...] the CYP73A5 protein catalyzed the hydroxylation of trans-cinnamic acid to produce p-coumaric acid
448. rx00582: (nothing) => HC-Pro
   modifier: potyvirus [cytoplasm] (s_potyvirus_cyt_f)
   note:Inside the infected cells, the viral RNA of potyvirids is uncoated and translated into polyproteins which are proteolytically processed by viral-encoded proteinases producing, in most cases, the following mature viral gene products: P1, the helper component proteinase (HCPro), P3, 6K1, CI, 6K2, NIa (VPg + Pro), NIb and CP.
449. rx00583: (nothing) => P3
   modifier: potyvirus [cytoplasm] (s_potyvirus_cyt_f)
   note:Inside the infected cells, the viral RNA of potyvirids is uncoated and translated into polyproteins which are proteolytically processed by viral-encoded proteinases producing, in most cases, the following mature viral gene products: P1, the helper component proteinase (HCPro), P3, 6K1, CI, 6K2, NIa (VPg + Pro), NIb and CP.
450. rx00584: (nothing) => CP
   modifier: potyvirus [cytoplasm] (s_potyvirus_cyt_f)
   note:Inside the infected cells, the viral RNA of potyvirids is uncoated and translated into polyproteins which are proteolytically processed by viral-encoded proteinases producing, in most cases, the following mature viral gene products: P1, the helper component proteinase (HCPro), P3, 6K1, CI, 6K2, NIa (VPg + Pro), NIb and CP.
451. rx00585: (nothing) => CI
   modifier: potyvirus [cytoplasm] (s_potyvirus_cyt_f)
   note:Inside the infected cells, the viral RNA of potyvirids is uncoated and translated into polyproteins which are proteolytically processed by viral-encoded proteinases producing, in most cases, the following mature viral gene products: P1, the helper component proteinase (HCPro), P3, 6K1, CI, 6K2, NIa (VPg + Pro), NIb and CP.
452. rx00586: (nothing) => VPg [cytoplasm] (s_VPg_cyt_pa)
   modifier: potyvirus [cytoplasm] (s_potyvirus_cyt_f)
   note:Inside the infected cells, the viral RNA of potyvirids is uncoated and translated into polyproteins which are proteolytically processed by viral-encoded proteinases producing, in most cases, the following mature viral gene products: P1, the helper component proteinase (HCPro), P3, 6K1, CI, 6K2, NIa (VPg + Pro), NIb and CP.
453. rx00588: (nothing) => miR168[AT4G19395,MIR168] [nucleus]
   modifier: HC-Pro
   note:Using a transient assay, which mimics the virus infection process, we revealed that four different VSRs (p122, p38, HcPro and 2b) were also able to induce miR168.
454. rx00589: (nothing) => AGO1[AT1G48410] [nucleus]
   modifier: miR168[AT4G19395,MIR168] [cytoplasm] (s_miR168_cyt_pa)
   note:Moreover, we show that in virus-infected plants the elevated level of miR168 is associated with the induced AGO1 mRNA expression but reduced AGO1 protein accumulation [...].
455. rx00621 (non-covalent binding): VPg [cytoplasm] (s_VPg_cyt_pa) + PAB2[AT4G34110] => PABP2|VPg
   note:In addition, both VPg and NIb interact with the poly(A)-binding proteins PABP2 (At4g34110), PABP4 (At2g23350), and PABP8 (At1g49760). note:fix-form:complex-substrate-active
456. rx00590: (nothing) => viral dsRNA
   modifier: potyvirus [cytoplasm] (s_potyvirus_cyt_f)
   note:Production of viral derived dsRNA.
457. rx00591 (biochemical reaction): viral dsRNA => vsiRNA
   modifier: DCL2,4[AT3G03300,AT5G20320]
   note:ribonuclease type III-like enzymes named Dicer that process double-stranded RNA (dsRNA) into small RNA duplexes. In Arabidopsis, DCL2 and DCL4 process double-stranded RNA into 22 and 21 nucleotide small interfering (si)RNAs, respectively [...].
458. rx00592 (biochemical reaction): SAMe [cytoplasm] (s_SAMe_cyt_mr) + vsiRNA => SAH + me-vsiRNA [cytoplasm] (s_mevsiRNA_cyt_mr)
   modifier: HEN1[AT4G20910] [cytoplasm] (s_HEN1_cyt_pa)
   note:ribonuclease type III-like enzymes named Dicer that process double-stranded RNA (dsRNA) into small RNA duplexes. In Arabidopsis, DCL2 and DCL4 process double-stranded RNA into 22 and 21 nucleotide small interfering (si)RNAs, respectively [...].
459. rx00593 (non-covalent binding): AGO1[AT1G48410] [cytoplasm] (s_AGO1_cyt_mr) + me-vsiRNA [cytoplasm] (s_mevsiRNA_cyt_pa) => RISC - vsiRNA [cytoplasm] (s_RISCvsiRNA_cyt_ca)
   note:RISC includes an Argonaute protein bound to the single-stranded siRNA
460. rx00622 (non-covalent binding): VPg [cytoplasm] (s_VPg_cyt_pa) + PAB4[AT2G23350] => PABP4|VPg
   note:In addition, both VPg and NIb interact with the poly(A)-binding proteins PABP2 (At4g34110), PABP4 (At2g23350), and PABP8 (At1g49760). note:fix-form:complex-substrate-active
461. rx00581 (non-covalent binding): me-vsiRNA [cytoplasm] (s_mevsiRNA_cyt_pa) + HC-Pro => HC-Pro|vsiRNA
   note:HC-Pro was shown to sequester viral siRNAs away from AGO1, AGO2 and AGO10, leading to the obvious proposal that HC-Pro interferes with antiviral silencing by preventing AGOs from loading with virus-derived siRNAs.
462. rx00594 (biochemical reaction): SAH => L-homo-cys
   modifier: SAHH[AT3G23810] [cytoplasm]
   note:The methylation reaction by-product SAH is subsequently broken down to adenosine and l–homocysteine by an enzyme called S–adenosyl-l–homocysteine hydrolase (SAHH)
463. rx00595 (biochemical reaction): L-homo-cys => L-Met
   modifier: MS[AT3G03780,AT5G17920]
   note: l-homocysteine is recycled back to l-methionine by methionine synthase.
464. rx00596: (nothing) => viral dsRNA
   modifiers: vsiRNA, RDR1,6[AT1G14790,AT3G49500]
   note:Our findings demonstrate that in addition to the components involved in dicing and slicing, the RNA silencing antiviral defense in plants requires an essential RDR function to amplify viral siRNAs by either RDR1 or RDR6.
465. rx00008 (non-covalent binding): ET + ETR[AT1G04310,AT1G66340,AT2G40940,AT3G04580,AT3G23150] [endoplasmic reticulum] (s_ETR_er_pa) => ET|ETR
466. rx00516 (biochemical reaction): IsoChor-9-Glu => SA [cytoplasm] + N-pyruvoyl-L-Glu
   note: isochorismate-9-glutamate,...spontaneously decomposes into SA and 2-hydroxy-acryloyl-N-glutamate
467. rx00623 (non-covalent binding): VPg [cytoplasm] (s_VPg_cyt_pa) + PAB8[AT1G49760] => PABP8|VPg
   note:In addition, both VPg and NIb interact with the poly(A)-binding proteins PABP2 (At4g34110), PABP4 (At2g23350), and PABP8 (At1g49760). note:fix-form:complex-substrate-active
468. rx00518: ARF[AT1G19850,AT2G33860,AT5G60450,AT5G62000] [nucleus] (s_ARF_nuc_pa) => ARF[AT1G19850,AT2G33860,AT5G60450,AT5G62000] [nucleus] (s_ARF_nuc_p)
   modifier: AUX/IAA[AT1G04100,AT1G04240,AT1G04250,AT1G04550,AT1G15050,AT1G15580,AT1G51950,AT1G52830,AT1G80390,AT2G01200,AT2G22670,AT2G33310,AT2G46990,AT3G04730,AT3G15540,AT3G16500,AT3G17600,AT3G23030,AT3G23050,AT3G62100,AT4G14550,AT4G14560,AT4G28640,AT4G29080,AT4G32280,AT5G25890,AT5G43700,AT5G57420,AT5G65670]
   note:"Aux/IAA protein blocks ARF-mediated activation of AuxRE-containing promoters"
469. rx00624 (biochemical reaction): phospholipids [cytoplasm] => PA
   modifier: PLDALPHA1[AT3G15730]
   note:PLD hydrolyzes phospholipids at the terminal phosphoesteric bond, generating phosphatidic acid (PA)
470. rx00094 (non-covalent binding): NPR1[AT1G64280] [cytoplasm] (s_NPR1_cyt_p) => NPR1|NPR1
   modifier: GSNO[AT5G43940]
471. rx00625: MKK4,5[AT1G51660,AT3G21220] [cytoplasm] (s_MKK45_cyt_p) => MKK4,5[AT1G51660,AT3G21220] [cytoplasm] (s_MKK45_cyt_pa)
   modifier: MAPKKK8[AT4G08500] [cytoplasm] (s_MAPKKK8_cyt_pa)
   note:MKK5 was specifically activated by constitutively active MEKK1 (ΔMEKK1)
472. rx00514 (biochemical reaction): Glu + IsoChor [cytoplasm] => IsoChor-9-Glu
   modifier: PBS3[AT5G13320]
   note:PBS3, a GH3 acyl adenylase-family enzyme important for SA accumulation, catalyzes ATP- and Mg2+-dependent conjugation of L-glutamate primarily to the 8-carboxyl of isochorismate and yields the key SA biosynthetic intermediate, isochorismoyl-glutamate A
473. rx00638 (non-covalent binding): VPg [cytoplasm] (s_VPg_cyt_pa) + 6K2 => 6K2|VPg
   note:In the present study, experiments were carried out to detect protein–protein interactions of the PPV proteins in Nicotiana benthamiana cells. note:fix-form:complex-substrate-active
474. rx00626 (non-covalent binding): AGO7[AT1G69440] + MIR390[AT2G38325,AT5G58465] [cytoplasm] (s_MIR390_cyt_mi) => RISC - miR390
   note:AGO7 is uniquely associated with miR390
475. rx00627 (non-covalent binding): VPg [cytoplasm] (s_VPg_cyt_pa) + PORB[AT4G27440] => PORB|VPg
   note:VPg or the NIaPro domains of NIa were tagged with the affinity polypeptide Twin-Strep-tag and identified the host proteins targeted by the viral proteins by affinity purification followed by mass spectrometry analysis (AP-MS). note:fix-form:complex-substrate-active
476. rx00628 (non-covalent binding): VPg [cytoplasm] (s_VPg_cyt_pa) + PORA[AT5G54190] => PORA|VPg
   note:To gain insights about the interaction between potyviral NIa and the host cell during infection, we constructed Tobacco etch virus (TEV, genus Potyvirus) infectious clones in which the VPg or the NIaPro domains of NIa were tagged with the affinity polypeptide Twin-Strep-tag and identified the host proteins targeted by the viral proteins by affinity purification followed by mass spectrometry analysis (AP-MS). note:fix-form:complex-substrate-active
477. rx00629 (non-covalent binding): VPg [cytoplasm] (s_VPg_cyt_pa) + FBA8[AT3G52930] => FBA8|VPg
   note:To gain insights about the interaction between potyviral NIa and the host cell during infection, we constructed Tobacco etch virus (TEV, genus Potyvirus) infectious clones in which the VPg or the NIaPro domains of NIa were tagged with the affinity polypeptide Twin-Strep-tag and identified the host proteins targeted by the viral proteins by affinity purification followed by mass spectrometry analysis (AP-MS). note:fix-form:complex-substrate-active
478. rx00630 (non-covalent binding): VPg [cytoplasm] (s_VPg_cyt_pa) + GSTF9[AT2G30860] => GSTF9|VPg
   note:VPg or the NIaPro domains of NIa were tagged with the affinity polypeptide Twin-Strep-tag and identified the host proteins targeted by the viral proteins by affinity purification followed by mass spectrometry analysis (AP-MS). note:fix-form:complex-substrate-active
479. rx00631 (non-covalent binding): VPg [cytoplasm] (s_VPg_cyt_pa) + HUP54[AT4G27450] => HUP54|VPg
   note:VPg or the NIaPro domains of NIa were tagged with the affinity polypeptide Twin-Strep-tag and identified the host proteins targeted by the viral proteins by affinity purification followed by mass spectrometry analysis (AP-MS). note:fix-form:complex-substrate-active
480. rx00517 (transport): IsoChor [chloroplast] => IsoChor [cytoplasm]
   modifier: EDS5[AT4G39030] [chloroplast]
   note: ENHANCED DISEASE SUSCEPTIBILITY5, exports isochorismate from the plastid to the cytosol
481. rx00632 (non-covalent binding): VPg [cytoplasm] (s_VPg_cyt_pa) + VDAC2[AT5G67500] => VDAC2|VPg
   note:VPg or the NIaPro domains of NIa were tagged with the affinity polypeptide Twin-Strep-tag and identified the host proteins targeted by the viral proteins by affinity purification followed by mass spectrometry analysis (AP-MS). note:fix-form:complex-substrate-active
482. rx00633 (non-covalent binding): VPg [cytoplasm] (s_VPg_cyt_pa) + PSBR[AT1G79040] => PSBR|VPg
   note:VPg or the NIaPro domains of NIa were tagged with the affinity polypeptide Twin-Strep-tag and identified the host proteins targeted by the viral proteins by affinity purification followed by mass spectrometry analysis (AP-MS). note:fix-form:complex-substrate-active
483. rx00634 (non-covalent binding): VPg [cytoplasm] (s_VPg_cyt_pa) + LOX[AT1G17420,AT1G55020,AT1G67560,AT1G72520,AT3G22400,AT3G45140,SOTUB03G034620.1.1] [cytoplasm] (s_LOX_cyt_p) => LOX2|VPg
   note:VPg or the NIaPro domains of NIa were tagged with the affinity polypeptide Twin-Strep-tag and identified the host proteins targeted by the viral proteins by affinity purification followed by mass spectrometry analysis (AP-MS). note:fix-form:complex-substrate-active
484. rx00635 (non-covalent binding): VPg [cytoplasm] (s_VPg_cyt_pa) + P1 => P1|VPg
   note:It is evident that P1 interacts with CI and also with VPg, NIa-Pro and CP note:fix-form:complex-substrate-active
485. rx00047 (non-covalent binding): MYC2[AT1G32640] [nucleus] (s_MYC2_nuc_pa) + JAZ[AT1G17380,AT1G19180,AT1G30135,AT1G48500,AT1G70700,AT1G72450,AT1G74950,AT2G34600,AT3G17860,AT3G43440,AT5G13220,AT5G20900] [nucleus] => JAZ|MYC
486. rx00567: MSL[AT1G53470,AT1G58200,AT1G78610,AT2G17000,AT2G17010,AT3G14810,AT4G00290,AT5G10490,AT5G12080,AT5G19520] [cytoplasm] (s_MSL_cyt_p) => MSL[AT1G53470,AT1G58200,AT1G78610,AT2G17000,AT2G17010,AT3G14810,AT4G00290,AT5G10490,AT5G12080,AT5G19520] [cytoplasm] (s_MSL_cyt_pa)
   modifier: Waterlogging
   note:MECHANOSENSITIVE CHANNEL OF SMALL CONDUCTANCE-LIKE (MSL) are non-selective ion channels activated by tension caused by hypoosmolarity
487. rx00639 (non-covalent binding): VPg [cytoplasm] (s_VPg_cyt_pa) + NIa-Pro => NIa-Pro|VPg
   note:In the present study, experiments were carried out to detect protein–protein interactions of the PPV proteins in Nicotiana benthamiana cells. note:fix-form:complex-substrate-active
488. rx00640 (non-covalent binding): VPg [cytoplasm] (s_VPg_cyt_pa) + NIb => NIb|VPg
   note:In the present study, experiments were carried out to detect protein–protein interactions of the PPV proteins in Nicotiana benthamiana cells. note:fix-form:complex-substrate-active
489. rx00641 (non-covalent binding): VPg [cytoplasm] (s_VPg_cyt_pa) + CP => CP|VPg
   note:In the present study, experiments were carried out to detect protein–protein interactions of the PPV proteins in Nicotiana benthamiana cells. note:fix-form:complex-substrate-activefix-form:complex-substrate-active
490. rx00642 (biochemical reaction): cZ => cZ-ribotide
   modifier: APT[AT1G27450,AT1G80050,AT4G12440,AT4G22570,AT5G11160]
   note:In this study, we provide multiple lines of evidence to verify that the APRT (Adenine phosphoribosyltransferase) family proteins, particularly APT1, catalyze the conversion from CK bases to nucleotides, which functions in the opposite way to LONELY GUY (LOG) enzymes.
491. rx00676 (non-covalent binding): VPg [cytoplasm] (s_VPg_cyt_pa) + BAS1[AT3G11630] => BAS1|VPg
   note:To gain insights about the interaction between potyviral NIa and the host cell during infection, we constructed Tobacco etch virus (TEV, genus Potyvirus) infectious clones in which the VPg or the NIaPro domains of NIa were tagged with the affinity polypeptide Twin-Strep-tag and identified the host proteins targeted by the viral proteins by affinity purification followed by mass spectrometry analysis (AP-MS). note:fix-form:complex-substrate-active
492. rx00677 (non-covalent binding): VPg [cytoplasm] (s_VPg_cyt_pa) + RBC[AT1G67090,AT5G38430,ATCG00490] => RBCL|VPg
   note:To gain insights about the interaction between potyviral NIa and the host cell during infection, we constructed Tobacco etch virus (TEV, genus Potyvirus) infectious clones in which the VPg or the NIaPro domains of NIa were tagged with the affinity polypeptide Twin-Strep-tag and identified the host proteins targeted by the viral proteins by affinity purification followed by mass spectrometry analysis (AP-MS). note:fix-form:complex-substrate-activefix-form:complex-substrate-active
493. rx00678 (non-covalent binding): VPg [cytoplasm] (s_VPg_cyt_pa) + PSBP1[AT1G06680] => PSBP1|VPg
   note:To gain insights about the interaction between potyviral NIa and the host cell during infection, we constructed Tobacco etch virus (TEV, genus Potyvirus) infectious clones in which the VPg or the NIaPro domains of NIa were tagged with the affinity polypeptide Twin-Strep-tag and identified the host proteins targeted by the viral proteins by affinity purification followed by mass spectrometry analysis (AP-MS). note:fix-form:complex-substrate-active
494. rx00679 (non-covalent binding): VPg [cytoplasm] (s_VPg_cyt_pa) + RCA[AT2G39730] => RCA|VPg
   note:To gain insights about the interaction between potyviral NIa and the host cell during infection, we constructed Tobacco etch virus (TEV, genus Potyvirus) infectious clones in which the VPg or the NIaPro domains of NIa were tagged with the affinity polypeptide Twin-Strep-tag and identified the host proteins targeted by the viral proteins by affinity purification followed by mass spectrometry analysis (AP-MS). note:fix-form:complex-substrate-active
495. rx00680 (non-covalent binding): VPg [cytoplasm] (s_VPg_cyt_pa) + MED37E[AT5G02500] => MED37E|VPg
   note:To gain insights about the interaction between potyviral NIa and the host cell during infection, we constructed Tobacco etch virus (TEV, genus Potyvirus) infectious clones in which the VPg or the NIaPro domains of NIa were tagged with the affinity polypeptide Twin-Strep-tag and identified the host proteins targeted by the viral proteins by affinity purification followed by mass spectrometry analysis (AP-MS). note:fix-form:complex-substrate-active
496. rx00681 (non-covalent binding): VPg [cytoplasm] (s_VPg_cyt_pa) + IPP2[AT3G02780] => IPP2|VPg
   note:To gain insights about the interaction between potyviral NIa and the host cell during infection, we constructed Tobacco etch virus (TEV, genus Potyvirus) infectious clones in which the VPg or the NIaPro domains of NIa were tagged with the affinity polypeptide Twin-Strep-tag and identified the host proteins targeted by the viral proteins by affinity purification followed by mass spectrometry analysis (AP-MS). note:fix-form:complex-substrate-active
497. rx00682 (non-covalent binding): VPg [cytoplasm] (s_VPg_cyt_pa) + ABCF1[AT5G60790] => ABCF1|VPg
   note:To gain insights about the interaction between potyviral NIa and the host cell during infection, we constructed Tobacco etch virus (TEV, genus Potyvirus) infectious clones in which the VPg or the NIaPro domains of NIa were tagged with the affinity polypeptide Twin-Strep-tag and identified the host proteins targeted by the viral proteins by affinity purification followed by mass spectrometry analysis (AP-MS). note:fix-form:complex-substrate-active
498. rx00683 (non-covalent binding): VPg [cytoplasm] (s_VPg_cyt_pa) + CLPR3[AT1G09130] => CLPR3|VPg
   note:To gain insights about the interaction between potyviral NIa and the host cell during infection, we constructed Tobacco etch virus (TEV, genus Potyvirus) infectious clones in which the VPg or the NIaPro domains of NIa were tagged with the affinity polypeptide Twin-Strep-tag and identified the host proteins targeted by the viral proteins by affinity purification followed by mass spectrometry analysis (AP-MS). note:fix-form:complex-substrate-active
499. rx00696 (biochemical reaction): MeJA => JA [cytoplasm]
   modifier: MES10[AT3G50440]
   note:Overall, these results tell us that the substrate specificity and productivity of the MES10 on MeJA was considerably higher than other tested enzymes, indicating that MES10 is the AtMJE, an enzyme responsible for the specific hydrolysis of MeJA in Arabidopsis.
500. rx00685: (nothing) => ACT[AT5G61160]
   modifier: ORA59[AT1G06160] [nucleus] (s_ORA59_nuc_g)
   note:ORA59 transactivates AtACT and ORA59 promoter activities in protoplast transient expression assays
501. rx00686 (non-covalent binding): VPg [cytoplasm] (s_VPg_cyt_pa) + psbB[ATCG00680] => PSBB|VPg
   note:To gain insights about the interaction between potyviral NIa and the host cell during infection, we constructed Tobacco etch virus (TEV, genus Potyvirus) infectious clones in which the VPg or the NIaPro domains of NIa were tagged with the affinity polypeptide Twin-Strep-tag and identified the host proteins targeted by the viral proteins by affinity purification followed by mass spectrometry analysis (AP-MS). note:fix-form:complex-substrate-active
502. rx00687 (non-covalent binding): VPg [cytoplasm] (s_VPg_cyt_pa) + BCCP1[AT5G16390] => BCCP1|VPg
   note:To gain insights about the interaction between potyviral NIa and the host cell during infection, we constructed Tobacco etch virus (TEV, genus Potyvirus) infectious clones in which the VPg or the NIaPro domains of NIa were tagged with the affinity polypeptide Twin-Strep-tag and identified the host proteins targeted by the viral proteins by affinity purification followed by mass spectrometry analysis (AP-MS). note:fix-form:complex-substrate-active
503. rx00688 (non-covalent binding): VPg [cytoplasm] (s_VPg_cyt_pa) + GRF6[AT5G10450] => GRF6|VPg
   note:To gain insights about the interaction between potyviral NIa and the host cell during infection, we constructed Tobacco etch virus (TEV, genus Potyvirus) infectious clones in which the VPg or the NIaPro domains of NIa were tagged with the affinity polypeptide Twin-Strep-tag and identified the host proteins targeted by the viral proteins by affinity purification followed by mass spectrometry analysis (AP-MS). note:fix-form:complex-substrate-active
504. rx00689 (non-covalent binding): VPg [cytoplasm] (s_VPg_cyt_pa) + CAC2[AT5G35360] => CAC2|VPg
   note:To gain insights about the interaction between potyviral NIa and the host cell during infection, we constructed Tobacco etch virus (TEV, genus Potyvirus) infectious clones in which the VPg or the NIaPro domains of NIa were tagged with the affinity polypeptide Twin-Strep-tag and identified the host proteins targeted by the viral proteins by affinity purification followed by mass spectrometry analysis (AP-MS). note:fix-form:complex-substrate-active
505. rx00690 (non-covalent binding): VPg [cytoplasm] (s_VPg_cyt_pa) + GST[AT1G02920,AT1G02930,AT1G17170,AT2G02930,AT2G47730,AT4G02520] [cytoplasm] (s_GST_cyt_p) => GSTF2|VPg
   note:To gain insights about the interaction between potyviral NIa and the host cell during infection, we constructed Tobacco etch virus (TEV, genus Potyvirus) infectious clones in which the VPg or the NIaPro domains of NIa were tagged with the affinity polypeptide Twin-Strep-tag and identified the host proteins targeted by the viral proteins by affinity purification followed by mass spectrometry analysis (AP-MS). note:fix-form:complex-substrate-active
506. rx00691 (non-covalent binding): VPg [cytoplasm] (s_VPg_cyt_pa) + MPPBETA[AT3G02090] => MPPBETA|VPg
   note:To gain insights about the interaction between potyviral NIa and the host cell during infection, we constructed Tobacco etch virus (TEV, genus Potyvirus) infectious clones in which the VPg or the NIaPro domains of NIa were tagged with the affinity polypeptide Twin-Strep-tag and identified the host proteins targeted by the viral proteins by affinity purification followed by mass spectrometry analysis (AP-MS). note:fix-form:complex-substrate-active
507. rx00692 (non-covalent binding): VPg [cytoplasm] (s_VPg_cyt_pa) + ATPC1[AT4G04640] => ATPC1|VPg
   note:To gain insights about the interaction between potyviral NIa and the host cell during infection, we constructed Tobacco etch virus (TEV, genus Potyvirus) infectious clones in which the VPg or the NIaPro domains of NIa were tagged with the affinity polypeptide Twin-Strep-tag and identified the host proteins targeted by the viral proteins by affinity purification followed by mass spectrometry analysis (AP-MS). note:fix-form:complex-substrate-active

This is PSSTODO (SBML model, repository NIB-SI/skm-pss-adapters). (part 6 of 9)